Organism: Geobacter sp. (strain M21)

Member: Ubiquinone/menaquinone biosynthesis C-methyltransferase UbiE, gene ubiE (GM21_3367), UniProt C6E4U6, EC 2.1.1.163, 2.1.1.201
  a 2-demethylmenaquinol + S-adenosyl-L-methionine = a menaquinol + S-adenosyl-L-homocysteine + H(+) [RHEA:42640]
  a 2-methoxy-6-(all-trans-polyprenyl)benzene-1,4-diol + S-adenosyl-L-methionine = a 5-methoxy-2-methyl-3-(all-trans-polyprenyl)benzene-1,4-diol + S-adenosyl-L-homocysteine + H(+) [RHEA:28286]
  Evidence for the pathway: by sequence model

Pathway: ubiquinone biosynthesis (cofactor biosynthesis) in Geobacter sp. (strain M21).
